# YRR1 regulon (part 1 of 2)

Organism: Saccharomyces cerevisiae S288c
Source: YEASTRACT+
Targets: 3094 genes: 706 with DNA binding evidence, 2744 with expression evidence, 356 with both
Sign: positive means that the factor raises the gene's expression

Chip-on-chip (direct evidence; Harbison 2004, PMID 15343339). Strain S288c. Condition: YPD medium; mid-log phase. Genes bound (23):
YDL094C, SRP14, VPS41, VPS61, HPR1, RNH202, MGP12, INM2, PRP22, YER134C, UBR1, BUB1, ATG7, CBR1, EMC2, BIR1, TCB3, ESF2, YOL099C, MSB1, SOG2, RAD17, YER138C

lacZ - wt vs mutant promoter sequence (direct evidence; Teixeira 2010, PMID 20938527). Strain S288c. Condition: Mancozeb stress. Genes bound (1):
FLR1

ChIP-seq (direct evidence; Gallagher 2014, PMID 24532717). Strain S288c. Condition: YPGlycerol medium. Genes bound (177):
VID24, SND3, TBS1, APD1, RIB5, POP4, PAU24, GRX1, LSB5, TVS1, CPR4, RPL35B, STP4, SIT4, SNQ2, CDC34, PST1, YDR061W, IPT1, SNF11, ILT1, GIS1, UME6, COX20, HEM1,
TLD1, TIM11, RVS167, PDR15, RAD23, EDC2, FLO8, LPD1, SMX2, MDJ1, QCR6, PHO4, HXK2, YGR017W, UGA1, MTL1, YGR035C, ERG25, RTS3, SNG1, YPP1, HSV2, AZR1, MGA1, PXR1,
YOR1, SPS100, YHR140W, XBP1, SGA1, RCI37, SEC28, RGI2, VHR1, RPL43B, SBA1, ASK1, SFK1, LAC1, CAP1, CAF4, SPC34, YKR041W, PTR2, YLL056C, TPO1, YLR159W, YLR161W, YHC1, CWC24,
PEX30, CIS1, PAU4, RPM2, UFO1, PLB1, ERG5, EIS1, HOF1, ADH3, LAF1, ICY1, SKY1, GUA1, SCS7, BUL1, DSK2, YMR317W, ADH6, BXI1, YPT11, SLA2, NAR1, PDR16, ELA1,
UBP10, PGA2, ALF1, MPF1, DCP2, MLS1, ATO2, SMM1, ARE2, CIN5, RSB1, YNG1, CYT1, RTS2, BUD21, WHI5, LPX1, ATG40, PDR5, YRR1, DDP1, SNC2, PDR10, TYE7, PUT4,
CIN1, MRS6, PAU21, OYE3, DAP1, GIP3, ISU1, GDE1, ALD6, PDR12, DIG1, CAM1, SKS1, RMI1, TEF1, YPR148C, NCE102, RPC82, QCR2, YPR196W, ERV46, CDC24, ATS1, FUN30, SYN8,
DEP1, CYS3, SWC3, YAT1, SWH1, YBL113C, YBL112C, YBL029C-A, YBL029W, RRN6, FMT1, LDB7, PDR3, FLR1, IML2, GYP6, YJL043W, YGR035W-A, YML100W-A, CMC4, YMR272W-B, YOR161C-C, SPO24, YGR161W-C, YLR159C-A,
YLR157W-E, YER190C-B

ChIP-seq (direct evidence; Gallagher 2014, PMID 24532717). Strain S288c. Condition: YPD medium + 4NQO. Genes bound (250):
TEF2, MUD1, IFA38, DUR12, YCL021W-A, STP22, DFP3, SAT4, SRD1, SLM5, SYP1, PPH21, SRF1, RPL31A, SYO1, PSA1, RPT2, ATG31, SES1, YDR042C, RPS13, RRG1, SED1, PET100, FCF1,
YRA1, GPI17, ECM11, MRPL28, TRS31, AGE1, YRF1-1, RML2, UTR2, CYC7, UTR4, UTR5, MTC7, GCN4, ARB1, PHM8, PIC2, RPL34A, SER3, SSA4, PMD1, GLC7, YER137C, YFL064C, GYP8,
STE2, HSP12, GCN20, AIP5, RRT5, RPL29, OST5, CDC55, RPL9A, RPL28, YGK1, MMS2, MAD1, RPL7A, OLE1, TYW3, YGL039W, AGA2, RPL24A, CGR1, LEU1, PMA1, RPS25A, MSP1, IMO32,
UTP22, COG2, SKN1, NAT2, NSR1, CRH1, TDH3, TOS2, PET54, SBP1, RPL8A, NPR3, RPS20, YAP3, OSH7, DIA4, DCD1, LIN1, ENO2, CTR2, PFS1, IMA3, RPL34B, SSM4, FLO11,
SOP4, RPS14B, RPS22A, RPL39, JJJ2, RPA34, YJL028W, APS3, TDH2, POL32, CYC1, YJR056C, CDC8, YJR115W, TDA4, RSF2, EFM3, RPL17A, MCD4, GPM1, VPH2, CWP1, TEF4, VMA5, YNK1,
FBA1, TCD2, BCH2, SHB17, UIP5, SRP40, RPL40B, RNP1, RPL8B, ADE16, RPL15A, TRX1, PDC1, YLR046C, RPS0B, BMT6, BUD20, RPL10, FMP25, SEN2, YLR108C, AHP1, RPS31, PEX13, SSP120,
RPP0, SPO77, TAL1, RPL31B, RPL6A, NTE1, SML1, IMD4, TSA1, YOX1, RPS18B, GIS4, TRM12, SEC59, BUD22, MSS1, MRPL3, YKU80, MLO1, CAF40, NRD1, RPS3, MFA2, PHO23, RPL9B,
SUN4, SSN8, PBI2, TIM23, RCF2, LYS9, POP2, NOG2, TRM11, HRP1, RPS19A, RPL18A, ZEO1, DUF1, MHF1, ADH1, NOP12, RPS15, PRE6, RPL3, RPS7A, RPS30B, FYV12, RPL33B, DFR1,
TPO4, MOD5, RPS12, ETL1, RPL7B, POC4, RPL33A, RPS6A, RPS9A, REC8, HAA1, NOT5, NVJ2, RPL11A, GLD1, CLN3, CDC19, YAL037W, ERP2, SSA1, EFB1, VPS8, RPL32, AAR2, RPS8A,
HHT1, RPL4A, EDS1, SCO1, CHS2, PRP6, MRX18, UBX6, NUP192, VPS53, YHR050W-A, YKL096C-B, YLL066W-B, TAR1, YLR154C-G, RRT15, VMA9, AMK1, YOL019W-A, YPR108W-A, YAL037C-A, YJL047C-A, YDR524W-C, YDL007C-A, CMI8

ChIP-seq (direct evidence; Gallagher 2014, PMID 24532717). Strain S288c. Condition: YPD. Genes bound (217):
ERV15, OM14, SPS22, ATG22, LEU2, GBP2, PGK1, BUD31, UGA4, RPL41B, RPP1B, YDL129W, RPP1A, YET3, BDF2, DIA3, TSC13, NOP1, RPL4B, HEM13, TPI1, TGL2, GRX3, MRX16, RPA14,
HOM2, GCD6, AHA1, HTB1, ADK1, YDR262W, GPI8, HXT7, COI1, RPP2B, EFT2, UBA2, HPT1, URH1, RPL12B, HKR1, CYM1, NPL3, GLY1, IES6, HYP2, MCM3, VMA3, GPP2, THO1,
RPS24A, YOS1, DOT6, RPS8B, BMH1, PDA1, RIM15, HAC1, MIC19, DCV1, CDC14, PTR3, COG1, EDC1, MIG2, SIP2, SPT16, RPS26A, RPS2, MSB2, FMP48, ADE6, VOA1, CLB6, RPL24B,
MTR3, YCH1, ADE3, YAP1802, MPC3, SCW4, ERG11, PCL5, GAR1, RPL42B, MPC2, SOL3, YHR218W, CSS1, RPL40A, GPP1, PAN1, EGH1, HSP150, CIS3, MRS3, MDV1, RRN7, CTK2, CYR1,
ILV3, ESS1, RAD7, RPS5, MNN4, HAP4, CWP2, KAE1, UTH1, AIM29, AAT2, RPL22A, CCW12, SLS1, RRN5, YLR162W, YLR179C, SAM1, CDC42, YEF3, EXG1, ACO1, RPL38, TMA10, NMA1,
VRP1, RPL26A, ILV5, RPS22B, MDM30, FBP1, URA4, RPL6B, YLR462W, YML133C, PHO84, SUR7, GAL80, ASC1, NCW1, RPL13B, RPS16A, IMP1, YIM1, RKR1, HOR7, YMR265C, RSN1, PRM15, YKU70,
ADH2, UBP15, GAS1, YRF1-6, TOS6, TRF5, ZWF1, SSB2, RHO5, AAH1, DBP2, YDJ1, MTQ1, HHT2, CIT1, HPF1, THI20, RPP2A, TSR4, YOL013W-A, MSA1, LEU9, PEX27, DED1, ENV9,
SRL1, YOR268C, PAC1, YOR342C, REV1, GDS1, ATG41, RPL36B, FAS2, MF(ALPHA)1, RPL5, SPO19, PEX25, MFM1, GLN1, VMA13, TIP41, PUF2, RPL43A, NHP6A, SMK1, KRE6, GPH1, URA7, MRPL16,
HHF1, RPS11B, SPT7, RPL19A, YJL052C-A, TDH1, SDH9, COQ21, YCR108C, YDR524C-B, DPI8, YML054C-A, YMR247W-A, YNL042W-B, YOL166W-A, YOR072W-B, YPR159C-A

ChIP-exo (direct evidence; Rossi 2021, PMID 33692541). Strain BY4741. Condition: YPD medium, 25.C. Genes bound (141):
VID24, SND3, TEF2, TBS1, APD1, ADP1, PGK1, PMP1, YCR025C, RRP43, RBK1, ARF2, RPL35B, GAL3, SNQ2, IPT1, ILT1, DNF2, HSP78, YDR274C, TLD1, UBX5, GPI8, PDR15, API2,
SNA2, GLY1, IES6, ANP1, UTR5, HYP2, LPD1, SMX2, QCR6, PHO4, SAP4, SHE10, MIG2, BRP1, YGR016W, YGR017W, MTL1, YGR035C, CAX4, ERG25, TDH3, SNG1, YPP1, PCT1, YCH1,
ADE3, YGR210C, ZPR1, AZR1, YOR1, ERG11, SKG6, PEX28, SGA1, RCI37, HSP150, MNN4, PTK1, YKL097C, CWP2, ASK1, SFK1, CAP1, PTR2, YLL056C, SSA2, PDC1, YLR046C, BUD20, RPL10,
CCW12, YLR179C, SAM1, CIS1, FMP27, RPM2, PLB1, ADI1, SOK2, EIS1, HOF1, YMR103C, NDE1, ICY1, SKY1, YMR265C, SCS7, PRE5, YMR315W, PDR16, ELA1, PGA2, ALF1, DCP2, RCF2,
ARE2, TRM13, CIN5, YOR029W, YNG1, CYT1, RTS2, BUD21, ATG40, PDR5, YRR1, DDP1, MOD5, YOR342C, TYE7, PUT4, MRS6, GPB1, ATG41, DAP1, GIP3, ISU1, RMI1, TEF1, NCE102,
RPC82, QCR2, YPR196W, SSA1, EFB1, YBL029C-A, LDB7, PDR3, FLR1, SCO1, CHS2, YCR024C-B, YDR524C-B, YGR035W-A, YIR018C-A, YMR272W-B

Microarray analysis - wt vs TF mutant (indirect evidence; Le Crom 2002, PMID 11909958). Strain S288c. Condition: Yrr1-GAD chimera cells were cultivated in the presence of 2% galactose to induce protein expression. Genes positively regulated (15):
APD1, SNQ2, YGR035C, SNG1, AZR1, YOR1, SFK1, YLL056C, YLR046C, YLR179C, CIS1, PLB1, LAF1, YPL088W, FLR1

Microarray analysis - wt vs TF mutant (indirect evidence; Le Crom 2002, PMID 11909958). Strain S288c. Condition: Exponential-phase cells of a Yrr1 gain-of-function mutant; Cells were cultivated in YPD growth medium. Genes negatively regulated (4):
IMA5, URA1, SNZ1, EFT1

Northern blot - wt vs TF mutant (indirect evidence; Akache 2002, PMID 11943786). Strain S288c. Condition: Exponential-phase cells cultivated in SC medium. Genes positively regulated (1):
SNQ2

Microarray analysis - wt vs TF mutant (indirect evidence; Lucau-Danila 2003, PMID 14512416). Strain BY4742. Condition: Minimal synthetic medium; early-log phase; Galactose induction; YRR1-GAD is chimeric protein. Genes positively regulated (14):
APD1, SNQ2, YGR035C, SNG1, AZR1, YOR1, SFK1, YLL056C, YLR179C, CIS1, PLB1, LAF1, YPL088W, FLR1

Microarray analysis - wt vs TF mutant (indirect evidence; Onda 2004, PMID 15145054). Strain S288c. Condition: YPGal + Adenine. Genes positively regulated (2):
SNQ2, YOR1

RT-PCR - wt vs TF mutant (indirect evidence; Teixeira 2008, PMID 18086556). Strain S288c. Condition: Exponential-phase cells cultivated in minimal medium supplemented with 2 mg/mL Mancozeb. Genes positively regulated (3):
RPN4, YAP1, PDR3

lacZ - wt vs TF mutant (indirect evidence; Teixeira 2008, PMID 18086556). Strain S288c. Condition: Exponential-phase cells cultivated in minimal medium supplemented with 2 mg/mL Mancozeb. Genes positively regulated (1):
FLR1

Microarray analysis - wt vs TF mutant (indirect evidence; Hazelwood 2010, PMID 19915041). Strain CEN.PK113-5D. Condition: 0.2 g.l-1 hop iso-ALFA-acids,. Genes positively regulated (9):
TVS1, ISC1, RTS3, AZR1, PAN1, HMS2, TPO1, ICT1, YAT1

Microarray analysis - wt vs TF mutant (indirect evidence; Reimand 2010, PMID 20385592). Strain S288c. Condition: YPD medium; mid-log phase. Genes positively regulated (1):
YAL042C-A

RT-PCR - wt vs TF mutant (indirect evidence; Galdieri 2012, PMID 22137896). Strain S288c. Condition: benomyl stress. Genes positively regulated (1):
FLR1

RT-PCR - wt vs TF mutant (indirect evidence; Kodo 2013, PMID 23545261). Strain S288c. Condition: SD medium. Genes positively regulated (4):
SNQ2, AZR1, YOR1, FLR1

RNA-seq analysis - WT vs TF Deletion (indirect evidence; Wang 2017, PMID 28360888). Strain BY4741. Condition: Yeast cells were grown in rich medium (YPD), to an A600 of 0.8–1.0. Genes negatively regulated (27):
VVS1, GLK1, TVS1, FMP45, ADE8, AVT6, AGX1, YFR018C, SCS3, GND2, GUT2, YIR042C, YLR046C, CAR2, URA10, SNO4, ZWF1, BIO4, SHR5, PNS1, ERR1, GRE1, BDH1, SCO1, YCL048W-A,
YLR437C-A, YOR161W-A

RNA-seq analysis - WT vs TF Deletion (indirect evidence; Wang 2017, PMID 28360888). Strain BY4741. Condition: Grown in SD medium until log phase (OD600 ≈ 1.6-2.0) at 30 ºC. Transcription factor gene deletion. Genes negatively regulated (27):
VVS1, GLK1, TVS1, FMP45, ADE8, AVT6, AGX1, YFR018C, SCS3, GND2, GUT2, YIR042C, YLR046C, CAR2, URA10, SNO4, ZWF1, BIO4, SHR5, PNS1, ERR1, GRE1, BDH1, SCO1, YCL048W-A,
YLR437C-A, YOR161W-A

RNA-seq analysis - WT vs TF Deletion (indirect evidence; Wang 2017, PMID 28360888). Strain BY4741. Condition: Yeast cells were grown in rich medium (YPD), to an A600 of 0.8–1.0. Genes positively regulated (9):
HO, RCK1, AXL2, YLR366W, SPT21, PFK27, YRR1, PDE2, YMR230W-A

RNA-seq analysis - WT vs TF Deletion (indirect evidence; Wang 2017, PMID 28360888). Strain BY4741. Condition: Grown in SD medium until log phase (OD600 ≈ 1.6-2.0) at 30 ºC. Transcription factor gene deletion. Genes positively regulated (9):
HO, RCK1, AXL2, YLR366W, SPT21, PFK27, YRR1, PDE2, YMR230W-A

RNA-seq - wt vs TF mutant (indirect evidence; Wang 2017, PMID 28360888). Strain BY4741. Condition: Cells grown in SC-URA medium (30 .C) until log phase. Genes positively regulated (1):
PMP3

RNA-seq - wt vs TF mutant (indirect evidence; Wang 2017, PMID 28360888). Strain BY4741. Condition: Cells grown in SC-URA medium (30 .C) until log phase. Genes negatively regulated (1):
UTH1

RNA-seq (WT Yrr1 (isoleucine at position 775) vs Yrr1 mutant (I775T)) (indirect evidence; Rong-Mullins 2018, PMID 29208650). Strain S96. Condition: YPD. Genes negatively regulated (5):
HXT7, SER3, GSY1, GCV2, BDH1

RT-PCR - wt vs TF mutant (indirect evidence; Ottilie 2022, PMID 35149760). Strain EAW. Condition: YPD, 30.C. Genes positively regulated (4):
SNG1, AZR1, YRR1, FLR1

RT-PCR - wt vs TF variant overexpression (indirect evidence; PMID 36899374). Strain BY4741. Condition: SC medium + vanillin stress. Genes positively regulated (3):
ADH7, SNQ2, YOR1

RT-PCR - wt vs TF mutant (indirect evidence; PMID 36899374). Strain BY4741. Condition: SC medium + vanillin stress. Genes positively regulated (1):
SNQ2

RT-PCR - wt vs TF overexpression (indirect evidence; PMID 36899374). Strain BY4741. Condition: SC medium. Genes positively regulated (2):
SNQ2, YOR1

RT-PCR - wt vs TF overexpression (indirect evidence; PMID 36899374). Strain BY4741. Condition: SC medium + vanillin stress. Genes positively regulated (2):
SNQ2, YOR1

Northern blot - wt vs TF mutant (indirect evidence; Cui 1998, PMID 9767597). Strain S288c. Condition: YPD medium; mid-log phase. Genes positively regulated (2):
SNQ2, YOR1

Microarray analysis - TF GOF vs WT (indirect evidence; Le Crom 2002, PMID 11909958). Strain SEY6210. Condition: 100 ml of cell culture grown to OD600nm (600 nm) of 1.5. Genes positively regulated (110):
AIM3, DCC1, STP22, MRPL32, CTO1, SLM5, ARE1, YCR064C, FUB1, YCR099C, THI13, AIM6, SCM3, HEM25, LUC7, YDL062W, YDL016C, OCA6, YDR094W, YDR112W, YDR124W, STB3, COQ4, MSS4, EXG2,
GPI11, GPI19, YDR455C, TFB3, YDR476C, DIG2, VPS72, SPG3, EDC3, MNN1, SPC25, PUP3, ZNF1, YFL012W, PDE1, LIF1, PDR1, PMC1, KSS1, LST7, SPT4, YGR069W, THI4, CIR1, YGR228W,
NAS6, HUA1, MCO14, SRB2, SMF2, TRM5, APE4, GND1, YKE4, SGN1, YIR042C, HXT9, SET2, YJL107C, AVT1, ESS1, YJR128W, OXP1, YKR073C, YLL059C, SUL2, MAP1, LCB5, STT4, ATP10,
GYL1, SNO4, PEX6, ELA1, DBP2, SAL1, YNL046W, INO4, CRT10, YOR029W, PEP12, GLO4, ISN1, NFI1, ODC2, GPN2, KIP2, BEM3, ERG10, TFB4, SUA7, YPR170C, BET2, HDA3, AIM2,
TFC3, PAU7, MST28, YBL077W, YBR013C, YBR071W, SCP160, YGR038C-A, YGR109W-B, YRF1-8

Microarray analysis - TF GOF vs WT (indirect evidence; Le Crom 2002, PMID 11909958). Strain SEY6210. Condition: 100 ml of cell culture grown to OD600nm (600 nm) of 1.5. Genes negatively regulated (77):
YSA1, HMLALPHA2, RIM1, VMA1, PST1, PAA1, YDR154C, HXT3, PEX29, VPS3, GRX2, CYC7, RSM18, HOM3, PET122, BMH1, SMC1, COX13, TOM20, YGR182C, TYS1, YHR033W, AYR1, LYS12, GPP1,
MMF1, PCL7, YIR043C, NCA3, SUI2, JEN1, SDH3, YKL091C, LHS1, MDM35, UTH1, MRS4, CCP1, COX12, AFB1, PER33, CCW12, IDP2, RFX1, COQ9, FRE1, YLR294C, NDI1, GIM5, RPM2,
LFT1, PDL32, MRPL44, HXT14, MON2, PIK1, TEP1, YNL058C, VAC7, NRM1, ZEO1, THP1, HRD1, PET123, SNC2, FDH1, ENV7, YPL229W, FMP40, PCL8, FRK1, REC8, YPR063C, TOM5, RPL19B,
PSF2, LYS21

Microarray analysis - wt vs TF overexpression (indirect evidence; Chua 2006, PMID 16880382). Condition: Cells grown in selective medium supplemented with 2% raffinose before induction with 2% galactose for 3 h. Genes negatively regulated (108):
TIM12, PHO3, TKL2, CKS1, NPL4, CHA1, THR4, ADH7, DLD1, RGT2, GCV1, GPI8, ERG28, MET6, OXA1, SMX2, HXK1, YGL262W, SDT1, EDC1, HOS2, OLE1, ALG13, PDR1, POP6,
SCM4, RSC1, ASK10, CCH1, RIM4, YHR054C, GAR1, HXT1, UBA4, SPL2, MRPL6, FMO1, FLX1, MMF1, MPH1, MGA2, ELO1, RPS22A, ATG36, INO1, TIM8, DAL5, FAS1, NNR2, MRPL31,
YKL107W, CWP1, FBA1, MDM35, CAP1, IRS4, SIR1, MMP1, SHM2, SAM1, MSS51, FRE1, RED1, SPH1, ELO3, GAG1, PHO84, YML083C, ATP18, SMA2, RPS1B, PRP39, PLB2, SDD2, SRT1,
GCV2, ICY1, TDA1, FET4, ATG2, PSY2, RPL42A, FKH2, PBI2, ACC1, FRE4, HXT17, FRE7, IZH4, ATP19, ARG1, IZH2, PTC5, TOA1, MEK1, SCP1, FAS2, MOT1, ELC1, MET16,
GCV3, CYC3, CDC19, LSM2, SCO1, CST26, ARG3, LOH1

Microarray analysis - wt vs TF overexpression (indirect evidence; Chua 2006, PMID 16880382). Condition: Cells grown in selective medium supplemented with 2% raffinose before induction with 2% galactose for 3 h. Genes positively regulated (147):
FES1, ERT1, AGP1, CIT2, PET18, RDS1, GUD1, MRX19, YDL129W, HSP42, CSN9, HSP78, YAP6, MTH1, CTS2, ERD1, IRC4, DLD3, YEL023C, YAT2, YER034W, PHM8, IES5, SHC1, CHD1,
ALR2, FMP32, AGX1, MDJ1, SRM1, PYC1, YGR045C, PEF1, BTN2, PEX21, BUD32, TCD1, GPA1, FSH1, ANS1, ARO9, YHR140W, KOG1, RRD1, FAF1, IST3, DAL3, YIR042C, YIR044C, IMA5,
YJL213W, URA2, TRK1, ABM1, PXP2, JEN1, YKL070W, BLI1, PHD1, RQT4, GAP1, RNP1, HSP104, SSA2, GAT3, PSR2, RAD5, SMC4, XDJ1, HRT3, YLR108C, CCW12, ASP3-1, YLR156W, ASP3-2,
ASP3-3, HMX1, CCC1, MRPL15, BUD6, DIF1, GTR1, YML119W, ARG81, PRM6, CAT2, TAF4, CSM3, SNO1, MTG1, SPC24, YMR155W, MSS11, MME1, HOT1, BCH1, CUS1, AAD14, KRI1, PDR16,
BNI5, MEP2, NCE103, SSN8, ARK1, SIS1, ATO2, YNR068C, BSC5, IMA2, SPO21, RTG1, PRE6, WHI2, UFE1, YVC1, CIM1, TRS33, THI80, YRR1, GET4, SWT1, MED4, YOR186W, MSB1,
PTP2, ISU2, TRE2, HNT3, GCD1, HUA2, SFG1, COT1, GDH1, ATF1, BTS1, PDR12, RMI1, PDH1, PUF2, OPT2, RCR1, ECM2, IML2, UTP18, NFT1, YIL171W

Microarray analysis - WT vs TF Deletion (indirect evidence; Reimand 2010, PMID 20385592). Strain BY4741; S288C; R1158. Condition: Standard YPD conditions Dataset ewxtracted from The Longhorn Array Database (LAD). Transcription factor gene deletion. Genes positively regulated (105):
YBR089W, FES1, OPY1, CKS1, KTR4, GPX2, TSC10, RRP7, ABP1, YDL144C, PCL2, GET3, SNQ2, GCV1, DOS2, GRX3, BMH2, SMB1, VHR2, EMP47, MDJ1, YFR006W, ERJ5, TAF6, SCL1,
MCY1, TIM21, YGR079W, YGR117C, MRPL9, PUP2, BIO2, YRF1-3, ERG11, ARG4, PUT2, DOG1, YHS7, YCK1, CRP1, RPN10, ARC15, AGE2, ERG20, LSM1, MTC1, ASF1, DBR1, RAD27, PHD1,
CAP1, OSH6, YKR012C, HIF1, ICT1, YLR108C, MAS1, CPR6, YOX1, YMR027W, ABF2, SPT21, SSO2, GCV2, CLN1, ERG8, TAF9, PRE5, RFA2, ZIM17, STB1, MRPS18, RFC3, PCL1, DUG3,
RHO5, PGA1, DMA2, YAF9, OCA1, RAS2, ARC35, HRP1, CSI2, HST3, STI1, YOR041C, CDC21, UFE1, SPR1, YOR331C, MSC6, SCP1, SAM4, SVS1, TIM50, ALD6, LGE1, SEC8, RFA1,
SHP1, PIN4, ETR1, HSP26, UBC4

Microarray analysis - WT vs TF Deletion (indirect evidence; Reimand 2010, PMID 20385592). Strain BY4741; S288C; R1158. Condition: Standard YPD conditions Dataset ewxtracted from The Longhorn Array Database (LAD). Transcription factor gene deletion. Genes negatively regulated (46):
ATG22, YCL002C, STP4, SRB7, OMS1, CNL1, CWC21, ZRT1, OLE1, TPO2, YGR139W, YGR151C, ATG32, YIL054W, RPR2, NRE1, YLL056C, PUF3, YLR046C, YLR297W, YLR326W, YLR358C, MSS1, RCH1, ARG80,
YMR103C, YPK2, NDE1, YMR181C, YNL195C, AQR1, ACC1, FPK1, IZH4, IZH2, ECM3, TOA1, HRK1, BIL1, FRE3, SET6, CIP1, APL3, YRO2, ECM19, YLL044W

RNA-seq analysis - WT vs TF Deletion (indirect evidence; Wang 2017, PMID 28360888). Strain BY4741. Condition: Cells harvested from 300 ml of culture (specific medium not clear) at an OD600 of 0.4. Transcription factor gene overexpression pAFT2-1up vs aft2Δ strain. Genes positively regulated (869):
NHP6B, YBR090C, YBR096W, AIM3, YSA1, TPS1, CKS1, YBR137W, ATG42, ADH5, RTC2, YSW1, ARA1, APD1, YSY6, YPC1, DUR12, OM14, DAD3, THI2, VVS1, DUT1, SRB6, RCF3, RIB5,
MIC12, MRPL37, SDH8, MRPL27, SUL1, FYV5, MIC10, MGR1, PDI1, YCL041C, YCL042W, GLK1, GID7, GRX1, LSB5, MXR2, HIS4, HBN1, AGP1, ILV6, STP22, CWH36, YCP4, PGK1, YCR013C,
MAK31, YCR043C, RRT12, IMG1, YCR049C, ARE1, YCR050C, YIH1, TAH1, TVS1, SOL2, ERS1, FUB1, PAT1, PTC6, TRX3, TUP1, HMRA1, GIT1, SOR2, PTP1, YDL221W, UGA4, MGT1, SEC31,
ARF1, RPL35A, RPL41A, INH1, YDL177C, YDL158C, DMO2, YDL144C, ARF2, RPL41B, STF1, HNT1, YDL124W, TMA17, YDL096C, PMT1, YDL086W, NDE2, MDH3, COX9, RAD59, YDL023C, GPD1, GPM2, ERP3,
APC11, ATP16, TRP1, SNQ2, DAD1, GCV1, MIX14, PST2, NRG1, TPI1, UBC5, FMP16, PET100, TFB5, UBC13, TVP15, MRX14, YDR133C, RUB1, YDR154C, CPR1, RPA14, UBC1, SDH4, YDR187C,
COQ4, AHA1, HTA1, YDR230W, COX20, FMN1, MHR1, CPR5, DAD4, TIM11, YDR327W, CNL1, SEM1, MOR1, ATP17, LSM6, SDH6, YRA1, COI1, RVS167, MRP20, ADE8, DFM1, DYN2, GUK1,
MFA1, YDR476C, MZM1, EMI1, GRX2, EMI2, GRH1, FPR2, QCR7, YEL077C, YEL067C, HPA3, SIT1, PRB1, SOM1, IES6, TIM9, GTT3, UBC8, GLC3, AFG3, SPC25, ISC1, SBH2, GPA2,
PRO3, CHZ1, EDC2, HVG1, ERG28, SPO73, PIC2, HMF1, PET117, GPP2, RGI1, RPS24A, YOS1, GET2, DOT6, PTC2, IES5, PUP3, RAD51, SSA4, RPL23B, AVT6, YER121W, YER138W-A, FTR1,
LSM5, YER152C, PET122, OXA1, BUR6, GCG1, BMH1, PDA1, YRF1-2, YFL067W, YFL066C, SNZ3, AGP3, AQY3, YPT1, AGX1, GAT1, SMX2, GNA1, MDJ1, HSP12, AUA1, WWM1, SEC4, GSY1,
YFR018C, RPL29, QCR6, PHO4, YFR035C, BNA6, KGD4, RET2, HXK1, ZRT1, MTC3, BOL2, SIP2, EMP24, YGL199C, YIP4, COX13, YGL188C, COX4, SCS3, GPG1, RPL28, YGL102C, YGL088W, MMS2,
YGL072C, PUS2, ALG13, PNC1, STT3, MPO1, STF2, RPS25A, ERV1, ACB1, YGR050C, YGR051C, SPT4, YGR064W, ART5, PDC6, CLB1, RPS23A, THI4, PTI1, RTS3, CBP4, YGR182C, QCR9, TDH3,
XKS1, SNG1, YGR201C, YCH1, ADE3, MVB12, TRX2, AMA1, MIC26, MPC3, LSC2, SOL4, ENO1, GND2, MTM1, ERV29, YRF1-3, ARN1, GUT1, WSC4, RIM4, DUR3, SHU1, QCR10, SOD2,
YSC84, RPS27B, YHR033W, VMA10, SRB2, NCP1, DOG2, DOG1, FSH1, YHR049C-A, COX6, CUP1-1, CUP1-2, GIC1, RTC3, GRE3, ERP5, YHR112C, IGO2, YHR138C, SPO16, ENO2, PTH1, CTF8, YHR218W,
YHR219W, YIL165C, COA1, GUT2, RRD1, OM45, AYR1, SIM1, HIS5, COX5B, PFK26, SGA1, AIM19, FIS1, ARC15, MMF1, PKP1, ATG45, YKE4, YIL014C-A, PAN1, VLD1, RPR2, YIR016W, MET28,
DAL3, NRE1, IRC24, HYR1, GTT1, YJL225C, REE1, PEX2, NCE101, ELO1, RPL39, BUD19, GON7, RFA3, ASG7, QCR8, TPK1, YJL163C, FMP33, INO1, YJL152W, SNA3, ROQ1, RPB4, LCB3,
YJL132W, BBC1, TDH2, BNA1, PET191, CYC1, CDC8, APS2, OPI3, MOG1, BNA2, TMH11, RPL43B, YJR096W, URA8, SOD1, ADO1, RSM7, XPT1, TIM8, HOM6, MGM101, BAT2, THI11, SOR1,
JEN1, YKL202W, PTK1, YKT6, CNB1, STE3, ZRT3, PIR3, YKL153W, GPM1, NNR2, MCR1, SDH1, MRP8, SDH3, CMC1, APE1, YKL091C, SRX1, MDH1, YKL069W, YNK1, YKL066W, FBA1, TOA2,
MDM35, YKL053W, ASK1, AIM26, UGP1, YKL033W-A, YKL031W, MFI2, ATP7, SFT1, YKR005C, MEH1, GAP1, PLN1, YKR047W, NAP1, FMP46, TRK2, CCP1, BET3, YKR070W, AIM29, ECM4, YLL067C, YLL066C,
YLL056C, YCT1, YLL053C, COF1, LDB18, SDH2, EMC6, COX17, PML1, SMF3, COX12, TRX1, PDC1, YLR046C, EMA19, NRS1, SHM2, MIM2, ERG27, PDC5, TIS11, RRN5, ASP3-1, ASP3-2, ASP3-3,
ASP3-4, IDP2, YLR177W, TFS1, YLR179C, UPS1, QRI5, COA4, BNA5, YLR232W, THI7, SYM1, YLR252W, GSY2, TMA7, YLR279W, YLR280C, RSO55, YLR294C, ATP14, ATG39, PEX30, YLR326W, TMA10, VRP1,
YLR338W, CIS1, DIC1, YLR349W, NIT3, ATG33, GRX8, RPS29A, COX8, BLS1, DIF1, CAR2, LSM3, YLR463C, YRF1-4, YRF1-5, YML133C, YML131W, MSC1, COQ5, CAC2, YML101C-A, CUE4, TSL1, ATP18,
CFF1, CPR3, SML1, CYB2, SUR7, TSA1, YOX1, RPS17A, ERV25, MRPL39, YPT7, YET2, AAC1, NAT4, SDD2, PDL32, YMR090W, PGM2, MYO5, YMR119W-A, ADE17, RPL15B, IMP1, PAI3, SIP18,
ADD37, GCV2, ICY1, YMR196W, YMR206W, SCJ1, ORA1, TAF9, GAD1, HOR7, COX7, YMR262W, CUE1, URA10, DSK2, MRPL33, GSR1, LCB1, PRC1, ADE4, SNO4, ERR3, YRF1-6, SNZ2, KRE1,
ZIM17, MRPS18, BXI1, YNL303W, TOS6, PCL1, MRPL10, GOR1, ALP1, ATX1, RTC4, ZWF1, YTP1, YNL208W, YNL203C, SPS19, NNR1, SLZ1, MDG1, FMP41, YNL150W, PGA2, MFA2, YNL143C, MEP2,
SRV2, FPR1, MLS1, LAT1, RPL9B, POR1, COX5A, PBI2, SIS1, ATO2, TIM23, HUB1, EGO4, MRPS12, RSM19, MRX15, COQ2, YNR042W, IMA2, HPF1, ZPS1, PSF3, HRT1, GAS4, VPS68,
SHR5, MHF1, ATG34, ATG19, ATP19, DDR2, MIM1, HSP10, CRS5, GLO4, TOM6, YOR053W, CYT1, WHI5, LPX1, CRC1, YOR102W, OST2, PFY1, YOR131C, RUP1, LSC1, SPP2, MRPL23, PNS1,
YRR1, DDP1, RPS28A, DCS2, LAS17, RPS30B, GSP2, TUF1, AIM41, ISU2, WTM1, RDL1, YOR289W, MBF1, SPS4, COT1, PMT3, YOR331C, VMA4, PUT4, SNX3, ALD4, GDH1, RDR1, FIT2,
YOR389W, HSP33, ERR1, YRF1-7, ERR2, HSP32, YPL278C, YPL277C, ATP15, YPL264C, FUM1, ATG41, YPL247C, CHP1, GRE1, SAR1, PGC1, TPK2, MF(ALPHA)1, RTC6, OYE3, DAP1, PEP4, ISU1, ODC1,
HHO1, RNY1, CAR1, MGR2, EEB1, GLR1, YPL088W, YDC1, RPS9A, YPL080C, ATP4, HTC1, CAM1, PHO85, ERG10, IRC15, MRPS16, ULA1, AIM45, ICL2, ERV2, IRC16, RPL43A, YPR044C, MAK3,
NHP6A, YPR053C, YPR064W, RDS3, TMH18, YPR099C, MRPL51, MEP3, YPR150W, SUE1, GPH1, MRP2, SMX3, DPM1, GDB1, MLC2, QCR2, OPT2, ARR2, GDH3, BDH1, PEX22, ACS1, AIM2, BOL3,
GCV3, YAL042C-A, ERV46, CYC3, SNC1, FRT2, PMT2, ATS1, SSA1, ERP1, YAT1, YBL113C, BNA4, SCS22, ATG8, PRX1, IAI11, MOH1, FMT1, SLA1, LDB7, HTA2, HTB2, ECM15, NTH2,
HHF1, HHT1, YBR012C, PDX3, SCO1, CHS2, RFS1, YBR053C, YRO2, TSC3, YBR062C, NRG2, HSP26, PRY1, PRY3, YJL068C, MRPL8, COA3, ZAP1, LOG1, TDH1, MHP1, IRC18, YPR204W, COQ21,
EGO2, YDR003W-A, CSH1, IMP21, YER053C-A, MIN10, YGR035W-A, YGR240C-A, CMI7, DPI8, MCO6, LLP1, YLR361C-A, YML100W-A, YSF3, GIP2, CMC4, YNL277W-A, VMA9, DGR1, MCO10, YGR161W-C, YHR214C-E, COX26, WIP1,
MEO1, MIN7, YCL048W-A, CMI8, YER145C-A, YGL194C-A, ATG44, YLR146W-A, MRA1, YBL006W-A, YBR076C-A, YBR126W-B, YDL086C-A, YDR320W-B, YDR510C-A, YDR545C-A, YER023C-A, YER067C-A, YER084W-A, YER088C-A, YER088W-B, YER152W-A, YER190C-A, YFL021C-A, YFR034W-A,
YFR052C-A, YGL063C-A, YGR296C-B, YHR052W-A, YHR054W-A, YHR219C-A, YIL156W-A, YIR017W-A, YIR036W-A, YJL020W-A, YLL066W-A, YLR437C-A, YLR467C-A, YML133W-A, YPL222C-A, YPL135C-A, YPR160W-A, YPR160C-A, YPR204C-A

RNA-seq analysis - WT vs TF Deletion (indirect evidence; Wang 2017, PMID 28360888). Strain BY4741. Condition: Grown in SD medium until log phase (OD600 ≈ 1.6-2.0) at 30 ºC, in the presence of 5 mM vanillin (inhibitor). Transcription factor gene deletion. Genes positively regulated (869):
NHP6B, YBR090C, YBR096W, AIM3, YSA1, TPS1, CKS1, YBR137W, ATG42, ADH5, RTC2, YSW1, ARA1, APD1, YSY6, YPC1, DUR12, OM14, DAD3, THI2, VVS1, DUT1, SRB6, RCF3, RIB5,
MIC12, MRPL37, SDH8, MRPL27, SUL1, FYV5, MIC10, MGR1, PDI1, YCL041C, YCL042W, GLK1, GID7, GRX1, LSB5, MXR2, HIS4, HBN1, AGP1, ILV6, STP22, CWH36, YCP4, PGK1, YCR013C,
MAK31, YCR043C, RRT12, IMG1, YCR049C, ARE1, YCR050C, YIH1, TAH1, TVS1, SOL2, ERS1, FUB1, PAT1, PTC6, TRX3, TUP1, HMRA1, GIT1, SOR2, PTP1, YDL221W, UGA4, MGT1, SEC31,
ARF1, RPL35A, RPL41A, INH1, YDL177C, YDL158C, DMO2, YDL144C, ARF2, RPL41B, STF1, HNT1, YDL124W, TMA17, YDL096C, PMT1, YDL086W, NDE2, MDH3, COX9, RAD59, YDL023C, GPD1, GPM2, ERP3,
APC11, ATP16, TRP1, SNQ2, DAD1, GCV1, MIX14, PST2, NRG1, TPI1, UBC5, FMP16, PET100, TFB5, UBC13, TVP15, MRX14, YDR133C, RUB1, YDR154C, CPR1, RPA14, UBC1, SDH4, YDR187C,
COQ4, AHA1, HTA1, YDR230W, COX20, FMN1, MHR1, CPR5, DAD4, TIM11, YDR327W, CNL1, SEM1, MOR1, ATP17, LSM6, SDH6, YRA1, COI1, RVS167, MRP20, ADE8, DFM1, DYN2, GUK1,
MFA1, YDR476C, MZM1, EMI1, GRX2, EMI2, GRH1, FPR2, QCR7, YEL077C, YEL067C, HPA3, SIT1, PRB1, SOM1, IES6, TIM9, GTT3, UBC8, GLC3, AFG3, SPC25, ISC1, SBH2, GPA2,
PRO3, CHZ1, EDC2, HVG1, ERG28, SPO73, PIC2, HMF1, PET117, GPP2, RGI1, RPS24A, YOS1, GET2, DOT6, PTC2, IES5, PUP3, RAD51, SSA4, RPL23B, AVT6, YER121W, YER138W-A, FTR1,
LSM5, YER152C, PET122, OXA1, BUR6, GCG1, BMH1, PDA1, YRF1-2, YFL067W, YFL066C, SNZ3, AGP3, AQY3, YPT1, AGX1, GAT1, SMX2, GNA1, MDJ1, HSP12, AUA1, WWM1, SEC4, GSY1,
YFR018C, RPL29, QCR6, PHO4, YFR035C, BNA6, KGD4, RET2, HXK1, ZRT1, MTC3, BOL2, SIP2, EMP24, YGL199C, YIP4, COX13, YGL188C, COX4, SCS3, GPG1, RPL28, YGL102C, YGL088W, MMS2,
YGL072C, PUS2, ALG13, PNC1, STT3, MPO1, STF2, RPS25A, ERV1, ACB1, YGR050C, YGR051C, SPT4, YGR064W, ART5, PDC6, CLB1, RPS23A, THI4, PTI1, RTS3, CBP4, YGR182C, QCR9, TDH3,
XKS1, SNG1, YGR201C, YCH1, ADE3, MVB12, TRX2, AMA1, MIC26, MPC3, LSC2, SOL4, ENO1, GND2, MTM1, ERV29, YRF1-3, ARN1, GUT1, WSC4, RIM4, DUR3, SHU1, QCR10, SOD2,
YSC84, RPS27B, YHR033W, VMA10, SRB2, NCP1, DOG2, DOG1, FSH1, YHR049C-A, COX6, CUP1-1, CUP1-2, GIC1, RTC3, GRE3, ERP5, YHR112C, IGO2, YHR138C, SPO16, ENO2, PTH1, CTF8, YHR218W,
YHR219W, YIL165C, COA1, GUT2, RRD1, OM45, AYR1, SIM1, HIS5, COX5B, PFK26, SGA1, AIM19, FIS1, ARC15, MMF1, PKP1, ATG45, YKE4, YIL014C-A, PAN1, VLD1, RPR2, YIR016W, MET28,
DAL3, NRE1, IRC24, HYR1, GTT1, YJL225C, REE1, PEX2, NCE101, ELO1, RPL39, BUD19, GON7, RFA3, ASG7, QCR8, TPK1, YJL163C, FMP33, INO1, YJL152W, SNA3, ROQ1, RPB4, LCB3,
YJL132W, BBC1, TDH2, BNA1, PET191, CYC1, CDC8, APS2, OPI3, MOG1, BNA2, TMH11, RPL43B, YJR096W, URA8, SOD1, ADO1, RSM7, XPT1, TIM8, HOM6, MGM101, BAT2, THI11, SOR1,
JEN1, YKL202W, PTK1, YKT6, CNB1, STE3, ZRT3, PIR3, YKL153W, GPM1, NNR2, MCR1, SDH1, MRP8, SDH3, CMC1, APE1, YKL091C, SRX1, MDH1, YKL069W, YNK1, YKL066W, FBA1, TOA2,
MDM35, YKL053W, ASK1, AIM26, UGP1, YKL033W-A, YKL031W, MFI2, ATP7, SFT1, YKR005C, MEH1, GAP1, PLN1, YKR047W, NAP1, FMP46, TRK2, CCP1, BET3, YKR070W, AIM29, ECM4, YLL067C, YLL066C,
YLL056C, YCT1, YLL053C, COF1, LDB18, SDH2, EMC6, COX17, PML1, SMF3, COX12, TRX1, PDC1, YLR046C, EMA19, NRS1, SHM2, MIM2, ERG27, PDC5, TIS11, RRN5, ASP3-1, ASP3-2, ASP3-3,
ASP3-4, IDP2, YLR177W, TFS1, YLR179C, UPS1, QRI5, COA4, BNA5, YLR232W, THI7, SYM1, YLR252W, GSY2, TMA7, YLR279W, YLR280C, RSO55, YLR294C, ATP14, ATG39, PEX30, YLR326W, TMA10, VRP1,
YLR338W, CIS1, DIC1, YLR349W, NIT3, ATG33, GRX8, RPS29A, COX8, BLS1, DIF1, CAR2, LSM3, YLR463C, YRF1-4, YRF1-5, YML133C, YML131W, MSC1, COQ5, CAC2, YML101C-A, CUE4, TSL1, ATP18,

Systematic name: YOR162C
Product: Yrr1p
